Operon: uidR
Organism: Escherichia coli K-12 MG1655
Source: RegulonDB 14.5
Location: 1696462-1697052, reverse strand
Promoter sequences: the transcription start is the capital letter

Genes in order:
1. uidR (b1618): DNA-binding transcriptional repressor UidR

Transcription units:
- uidR, from promoter uidRp (sigma70), start -23 from uidR, sequence gccttcgcactattcaacagcaatgataggcgctcacctgacaacgcggtaaactagttaTtcacgctaactataatggtt; repressed by UidR. Weak evidence, PMID 6276362.
